Organism: Caldicellulosiruptor bescii (strain ATCC BAA-1888 / DSM 6725 / KCTC 15123 / Z-1320) (Anaerocellum thermophilum)

Sub-pathway: deamido-NAD(+) from nicotinate D-ribonucleotide
Step 1 of 1: Probable nicotinate-nucleotide adenylyltransferase, gene nadD (Athe_1250), UniProt B9MRP6, EC 2.7.7.18
  nicotinate beta-D-ribonucleotide + ATP + H(+) = deamido-NAD(+) + diphosphate [RHEA:22860]
  Function: Catalyzes the reversible adenylation of nicotinate mononucleotide (NaMN) to nicotinic acid adenine dinucleotide (NaAD).
  Evidence for the pathway: by sequence model

Sub-pathway: quinolinate from iminoaspartate
Step 1 of 1: Quinolinate synthase, gene nadA (Athe_1212), UniProt B9MRK8, EC 2.5.1.72
  iminosuccinate + dihydroxyacetone phosphate => quinolinate + phosphate + 2 H2O + H(+) [RHEA:25888]
  Cofactors: [4Fe-4S] cluster
  Location: Cytoplasm
  Evidence for the pathway: by sequence model

Pathway: NAD(+) biosynthesis (cofactor biosynthesis) in Caldicellulosiruptor bescii (strain ATCC BAA-1888 / DSM 6725 / KCTC 15123 / Z-1320) (Anaerocellum thermophilum).
